MNXR200423: reaction in the MetaNetX namespace

Reaction: L-threonine (MNXM142) + a tRNAVal (MNXM90885) = an L-threonyl-[tRNAVal] (MNXM1563146) + H2O (WATER)
Not balanced or not checked.
Compounds:
- L-threonine (MNXM142; chebi:57926), C4H9NO3, charge 0, SMILES C[C@@H](O)[C@H]([NH3+])C(=O)[O-]
- a tRNAVal (MNXM90885; metacycM:VAL-tRNAs), C28H34N11O21P3*, charge -3, SMILES [*]OP(=O)([O-])OC[C@H]1O[C@@H](N2C=CC(N)=NC2=O)[C@H](O)[C@@H]1OP(=O)([O-])OC[C@H]1O[C@@H](N2C=CC(N)=NC2=O)[C@H](O)[C@@H]1OP(=O)([O-])OC[C@H]1O[C@@H](N2C=NC3=C(N)N=CN=C32)[C@H](O)[C@@H]1O
- an L-threonyl-[tRNAVal] (MNXM1563146; metacycM:Thr-tRNAVal), C32H42N12O23P3*, charge -2, SMILES [*]OP(=O)([O-])OC[C@H]1O[C@@H](N2C=CC(N)=NC2=O)[C@H](O)[C@@H]1OP(=O)([O-])OC[C@H]1O[C@@H](N2C=CC(N)=NC2=O)[C@H](O)[C@@H]1OP(=O)([O-])OC[C@H]1O[C@@H](N2C=NC3=C(N)N=CN=C32)[C@H](OC(=O)[C@@H]([NH3+])[C@@H](C)O)[C@@H]1O
- H2O (WATER; mnx:WATER), H2O, charge 0, SMILES [H]O[H]
EC numbers: 3.1.1

The same reaction in each source database:
- MetaCyc RXN-23955: an L-threonyl-[tRNAVal] + H2O => a tRNAVal + L-threonine + H+
